GSTZ1 (Homo sapiens): relations recorded in Comparative Toxicogenomics Database
Gene-to-gene relations here were derived automatically, often by joining two papers through a shared chemical. They need not mean that one gene acts on the other.

GSTZ1 catalyses a step that follows the step catalysed by ABCC1 [PMID 1846734, 12485947, 12504668, 15498506, 15561710, 15845416 and 1 more]; ABCG2 [PMID 1846734, 20332504]; AKR1C3 [PMID 1846734, 21910479]; AKR7A2 [PMID 1846734, 21910479, 22001351]; ALB [PMID 1846734, 11961005]; ALOX5 [PMID 1846734, 10698703]; AOC3 [PMID 1846734, 16081681]; APP [PMID 1846734, 12192006, 24276282]; ATP7A [PMID 1846734, 29058724]; ATP7B [PMID 1846734, 24368744]; BMI1 [PMID 1846734, 21445297]; CAT [PMID 1846734, 7491977, 9825118, 11297530, 11641398, 18930813 and 7 more]; CSF2 [PMID 1846734, 37871686]; CXCL8 [PMID 1846734, 28238931]; CYP1A1 [PMID 1846734, 25061110, 35395335]; CYP1A2 [PMID 1846734, 25061110, 31102647]; CYP2C19 [PMID 1846734, 31102647]; CYP2C9 [PMID 1846734, 25061110]; CYP2D6 [PMID 1846734, 25061110, 31102647]; CYP2E1 [PMID 1846734, 10573527, 25061110]; CYP3A4 [PMID 1846734, 25061110, 25451576, 27485346, 31102647]; CYP3A5 [PMID 1846734, 26302866]; CYP4A11 [PMID 1846734, 25061110]; DCXR [PMID 1846734, 28595002]; EPO [PMID 1846734, 22013135].
GSTZ1 catalyses a step that follows the step catalysed by GCLC [PMID 1846734, 12504668, 17724089, 18556457, 21728338, 21833590]; GCLM [PMID 1846734, 17724089, 32715377]; GPX1 [PMID 1846734, 8824885]; GSK3B [PMID 1846734, 25246272]; GSTA1 [PMID 1846734, 16890185]; GSTM1 [PMID 1846734, 21925487, 25420021]; HMOX1 [PMID 1846734, 15602829]; HTN3 [PMID 1846734, 18975018]; IAPP [PMID 1846734, 23793354]; IFNG [PMID 1846734, 24518246]; IGF1 [PMID 1846734, 22843358]; IL13 [PMID 1846734, 24518246]; IL1B [PMID 1846734, 10802230]; INS [PMID 1846734, 22031853, 26739624]; KLF4 [PMID 1846734, 21833590]; MPO [PMID 1846734, 31288001]; MYC [PMID 1846734, 12226097]; NFE2L2 [PMID 1846734, 11287661, 19608619, 20124447, 22546375, 24211276 and 3 more]; NNMT [PMID 1846734, 31909875]; NQO1 [PMID 1846734, 9343371, 15044633, 19608619, 21034357]; PARK7 [PMID 1846734, 18331584]; PDGFRB [PMID 1846734, 29857117]; PON1 [PMID 1846734, 20079818]; PON3 [PMID 1846734, 20079818]; POR [PMID 1846734, 20561902, 21215309, 25061110, 27558805, 29058724].
GSTZ1 catalyses a step that follows the step catalysed by PRDX1 [PMID 1846734]; PRKCD [PMID 1846734, 25523949]; PRNP [PMID 1846734, 17112476]; PTMA [PMID 1846734, 19442654]; RFK [PMID 1846734, 21308351]; SIRT6 [PMID 1846734, 36356655]; SLC39A2 [PMID 1846734, 18385089]; SLC45A4 [PMID 1846734, 29058724]; SLCO1B1 [PMID 1846734, 16479312]; SNCA [PMID 1846734, 27026137, 27424009]; SOD1 [PMID 1846734, 8824885]; SOD2 [PMID 1846734, 10464329, 11297530, 12538496, 15130278, 16162655 and 6 more]; TGFB1 [PMID 1846734, 11260395, 14732287, 34769192]; TNF [PMID 1846734, 7534305, 9374527, 9535218, 10802230, 12723939 and 4 more]; TP53 [PMID 1846734, 12967322]; TYR [PMID 1846734, 20685355]; VEGFA [PMID 1846734, 31162603].
GSTZ1 controls consumption of 1-chloro-2,4-dinitrobenzene [PMID 1846734, 8182750, 8203914, 8331657, 8431482, 9551553 and 16 more]; cumene hydroperoxide [PMID 9396740]; dichloroacetic acid [PMID 10739172]; etacrynic acid [PMID 9396740]; glutathione [PMID 1846734, 9710704, 9815194, 11327815, 18096758, 18647626 and 6 more]; hydrogen peroxide [PMID 1846734]; stilbene oxide [PMID 1846734]; tert-butyl hydroperoxide [PMID 9396740].
GSTZ1 has its state changed by ABCC1 [PMID 9396740, 11327815, 12018890, 12485947, 12504668, 12852784 and 7 more]; ABCG2 [PMID 9396740, 11327815, 12852784, 15173170, 20332504]; AKR7A2 [PMID 9396740, 11327815, 12852784, 15173170, 22001351]; AQP7 [PMID 11972053, 32406909]; AQP9 [PMID 11972053, 15336539, 16968895, 19100828, 19341753, 23563754 and 3 more]; AS3MT [PMID 28537708, 32406909]; ATP7B [PMID 9396740, 11327815, 12852784, 15173170, 24368744]; BGN [PMID 9396740, 11327815, 12852784, 15173170, 35234341]; BMI1 [PMID 9396740, 11327815, 12852784, 15173170, 21445297]; CSF3 [PMID 22940758, 26598702]; CTSL [PMID 23968587, 32406909]; CXCL8 [PMID 9396740, 11327815, 12852784, 15173170, 28238931]; CYP1A1 [PMID 9396740, 11327815, 12852784, 15173170, 35395335]; CYP1A2 [PMID 9396740, 11327815, 12852784, 15173170, 31102647]; CYP2C19 [PMID 9396740, 11327815, 12852784, 15173170, 31102647]; CYP2D6 [PMID 9396740, 11327815, 12852784, 15173170, 31102647]; CYP2E1 [PMID 9396740, 10573527, 11327815, 12852784, 15173170]; CYP3A4 [PMID 9396740, 11327815, 12852784, 15173170, 25451576, 27485346 and 1 more]; CYP3A5 [PMID 9396740, 11327815, 12852784, 15173170, 26302866]; DEK [PMID 9396740, 11327815, 12852784, 15173170, 28558019]; EPO [PMID 9396740, 11327815, 12852784, 15173170, 22013135]; GCLC [PMID 9396740, 11327815, 11673643, 12504668, 12852784, 15173170 and 5 more]; GCLM [PMID 9396740, 11327815, 12852784, 12975258, 15173170, 17724089 and 1 more]; GSK3B [PMID 9396740, 11327815, 12852784, 15173170, 25246272]; GSS [PMID 9396740, 11327815, 12852784, 15173170, 18487201].
GSTZ1 has its state changed by GSTA1 [PMID 9396740, 11327815, 12852784, 15173170, 16890185]; GSTM1 [PMID 9396740, 11327815, 12852784, 15173170, 21925487, 25420021]; GSTO1 [PMID 16930657, 32406909]; HMOX1 [PMID 9396740, 11327815, 12852784, 15173170, 15602829]; IL1B [PMID 9396740, 10802230, 11327815, 12852784, 15173170]; INS [PMID 9396740, 11327815, 12852784, 15173170, 26739624]; KEAP1 [PMID 9396740, 11327815, 12852784, 15173170, 21972102]; KLF4 [PMID 9396740, 11327815, 12852784, 15173170, 21833590]; MPO [PMID 9396740, 11327815, 12852784, 15173170, 31288001]; MYC [PMID 9396740, 11327815, 12226097, 12852784, 15173170]; NFE2L2 [PMID 9396740, 11287661, 11327815, 12852784, 15173170, 19608619 and 6 more]; NNMT [PMID 9396740, 11327815, 12852784, 15173170, 31909875]; NQO1 [PMID 9396740, 11327815, 12852784, 15173170, 19608619, 21034357]; OGA; OTUB1 [PMID 9396740, 11327815, 12852784, 15173170, 35234341]; PARK7 [PMID 9396740, 11327815, 12852784, 15173170, 18331584]; PDGFRB [PMID 9396740, 11327815, 12852784, 15173170, 29857117]; PNP [PMID 12928150, 19248796, 32406909]; PON1 [PMID 9396740, 11327815, 12852784, 15173170, 20079818]; PON3 [PMID 9396740, 11327815, 12852784, 15173170, 20079818]; PTMA [PMID 9396740, 11327815, 12852784, 15173170, 19442654]; RFK [PMID 9396740, 11327815, 12852784, 15173170, 21308351]; SLC2A1 [PMID 17064664, 26598702]; SLC39A2 [PMID 9396740, 11327815, 12852784, 15173170, 18385089]; SLC7A11 [PMID 9396740, 11327815, 12852784, 15173170, 35234341].
GSTZ1 has its state changed by SLCO1B1 [PMID 9396740, 11327815, 12852784, 15173170, 16479312, 32406909]; SNCA [PMID 9396740, 11327815, 12852784, 15173170, 27026137, 27424009]; SOD2 [PMID 9396740, 11327815, 12852784, 15130278, 15173170]; TGFB1 [PMID 9396740, 11260395, 11327815, 12852784, 14732287, 15173170 and 1 more]; TNF [PMID 9396740, 9535218, 10802230, 11327815, 12852784, 15173170 and 2 more]; TP53 [PMID 9396740, 11327815, 12852784, 12967322, 15173170]; TYR [PMID 9396740, 11327815, 12852784, 15173170, 20685355].
GSTZ1 is affected by (S)-naringenin [PMID 24561720]; 17beta-estradiol [PMID 31614463]; 8'-apo-beta,psi-caroten-8'-al [PMID 17034753]; Arsenic Trioxide [PMID 15761015, 26598702]; Bisphenol B [PMID 34186270]; acrylamide [PMID 32763439]; aflatoxin B1 [PMID 19770486, 20106945, 22100608]; amiodarone [PMID 19774075]; arsenite(3-) [PMID 32406909]; benzo[a]pyrene [PMID 19770486, 20106945]; beta-carotene [PMID 17034753]; bisphenol F [PMID 34186270]; bromide salt [PMID 24632415]; cadmium dichloride [PMID 24527689]; cadmium sulfide [PMID 27866839]; carbamazepine [PMID 17112801, 25979313]; cerium trichloride [PMID 28954213]; chloride salt [PMID 24632415]; cobalt dichloride [PMID 19376846]; cyclosporin A [PMID 20106945]; cyfluthrin [PMID 31330490]; decabromodiphenyl ether [PMID 24834073]; dichloroacetic acid [PMID 10471397, 11960676, 12119007, 12437329, 12441371, 12730618 and 2 more]; dinophysistoxin 1 [PMID 28939011]; enzyme inhibitor [PMID 23301498].
GSTZ1 is affected by glutathione; hemin [PMID 1846734]; iodide salt [PMID 24632415]; isoflavones [PMID 16365062]; isotretinoin [PMID 20436886]; ivermectin [PMID 32959892]; methylarsonous acid [PMID 22108045]; methylmercury chloride [PMID 23103053, 28001369, 29581082]; ochratoxin A [PMID 32905824]; ozone [PMID 35430440]; paracetamol [PMID 25704631]; paraquat [PMID 22996356, 24561720]; phenobarbital [PMID 19159669, 28541575]; quercetin [PMID 22996356]; sarin [PMID 19522546]; sulfites [PMID 24632415]; sunitinib [PMID 31533062]; testosterone [PMID 33359661]; valproic acid [PMID 23179753, 25979313, 28001369, 29154799].
GSTZ1 is in a complex with G3BP1.